Dynamic signaling pathway alterations during progressive ineffective erythropoiesis in MDS
A correlation of ineffective erythropoiesis and dysregulated signaling pathways in myelodysplastic syndromes/neoplasms. Junying Wu, et al. Exp Hematol Oncol. 2025;14(NA). PMC12079896, F5

Dynamic signaling pathway alterations during progressive ineffective erythropoiesis in MDS. (1) The top panel shows changes in hemoglobin (HGB) and mean corpuscular volume (MCV) over time, with statistical significance (*P < 0.05, **P < 0.01, ***P < 0.001, ****P < 0.0001). (2) A timeline (0–56 weeks) tracks MDS progression, highlighting key processes such as ferroptosis, senescence, autophagy, and apoptosis. Erythroid progenitor cells from NHD13 and WT mice were sorted at selected four time point for RNA sequencing to identify gene expression changes. (3) The bottom panel depicts the molecular mechanisms leading to cell death, including dysregulated iron metabolism, premature aging, and activation of apoptosis and pyroptosis. Early MDS stages are driven by increased heme metabolism and ferroptosis, while later stages are characterized by senescence, cell cycle disruption, and inflammasome activation, indicating the potential for stage-specific therapeutic approaches in MDS
